Transcription factor: SPIB (Spi-B transcription factor)
Organism: Homo sapiens
Source: CollecTRI
Content: signed transcription factor to target gene interactions collected from curated and text-mined resources

Activated targets (6):
- IL7 (interleukin 7): CytReg; PMID 22698399
- BTK (Bruton tyrosine kinase): ExTRI, NTNU curated; PMID 8934542
- IL10 (interleukin 10): CytReg, ExTRI, HTRI; PMID 18843277, 20072143, 22698399
- CD40 (CD40 molecule): ExTRI, TFactS, TRRUST; PMID 10823830
- FCER2 (Fc epsilon receptor II): ExTRI, GEREDB; PMID 21057087
- TNFSF10 (TNF superfamily member 10): CytReg; PMID 22698399

Repressed targets (3):
- PRDM1 (PR/SET domain 1): ExTRI, NTNU curated; PMID 18552212
- XBP1 (X-box binding protein 1): ExTRI, NTNU curated; PMID 18552212
- IRF7 (interferon regulatory factor 7): TRRUST; PMID 22698399

Targets with no sign in the literature, counted as activated by default (9):
- BLNK (B cell linker): ExTRI, NTNU curated; PMID 22956576
- CREBBP (CREB binding lysine acetyltransferase): ExTRI; PMID 11864910
- DCN (decorin): ExTRI; PMID 18792017
- FCER1G (Fc epsilon receptor Ig): ExTRI; PMID 21057087
- GRAP2 (GRB2 related adaptor protein 2): ExTRI; PMID 15936902
- IFNA1 (interferon alpha 1): ExTRI; PMID 23065153
- PDLIM7 (PDZ and LIM domain 7): ExTRI; PMID 10799590, 7988559
- SPIB (Spi-B transcription factor): ExTRI; PMID 18552212
- TERT (telomerase reverse transcriptase): ExTRI; PMID 7988559
